Putative tRNA pseudouridine synthase Pus10 (gene PUS10, UniProt Q3MIT2, HMDBP09194, locus 2p16.1); also called Coiled-coil domain-containing protein 139, Psi55 synthase, tRNA pseudouridine 55 synthase, tRNA pseudouridylate synthase, tRNA-uridine isomerase

Organism: Homo sapiens
Type: enzyme
EC: 5.4.99.25
General function: Involved in RNA binding
Specific function: Pseudouridylate synthases catalyze pseudouridination of structural RNAs, including transfer, ribosomal, and splicing RNAs. PUS10 catalyzes the formation of the universal psi55 in the GC loop of transfer RNAs (Probable). Modulator of TRAIL-induced cell death via activation of procaspase 8 and BID cleavage. Required for the progression of the apoptotic signal through intrinsic mitochondrial cell death

Associated metabolites:
Pseudouridine; Uridine

References:
PMID 14702039, PMID 15489334, PMID 17525332, PMID 17974005, PMID 16959974, PMID 14527409, PMID 19712588, PMID 17900615